Curated chemical-gene interactions, Comparative Toxicogenomics Database (part 2 of 2)
Organism: Homo sapiens

- [the compound co-treated with Arsenates] results in increased expression of CXCR2 mRNA (PMID 18585445)
- [the compound co-treated with Arsenates] results in increased expression of CXCR4 mRNA (PMID 18585445)
- NR5A1 protein promotes the reaction [the compound results in increased expression of CYP11A1 mRNA] (PMID 18461179)
- SGK1 protein affects the reaction [the compound results in increased expression of CYP11A1 mRNA] (PMID 18461179)
- 1-Methyl-3-isobutylxanthine inhibits the reaction [the compound inhibits the reaction [FSHB protein results in increased expression of CYP19A1 mRNA]] (PMID 28859905)
- the compound inhibits the reaction [Colforsin results in increased expression of CYP19A1 mRNA] (PMID 28859905)
- the compound inhibits the reaction [FSHB protein results in increased expression of CYP19A1 mRNA] (PMID 28859905)
- the compound promotes the reaction [CYP19A1 protein results in increased metabolism of Androstenedione] (PMID 22120136)
- the compound promotes the reaction [[NR5A1 protein binds to CYP19A1 gene] which results in increased expression of CYP19A1 mRNA] (PMID 17520059, 17520059)
- [the compound results in increased activity of CYP19A1 protein] which results in increased abundance of Estradiol (PMID 20087668)
- [the compound results in increased activity of CYP19A1 protein] which results in increased abundance of Testosterone (PMID 20087668)
- [Chlorodiphenyl (54% Chlorine) co-treated with the compound] results in decreased activity of CYP19A1 protein (PMID 17599374)
- formestane inhibits the reaction [the compound results in increased activity of CYP19A1 protein] (PMID 10746939)
- NR5A1 protein affects the reaction [the compound results in increased expression of CYP19A1 mRNA] (PMID 18461179)
- NR5A1 protein promotes the reaction [the compound results in increased expression of CYP19A1 mRNA] (PMID 17331471)
- [o,p'-DDT co-treated with the compound] results in increased activity of CYP19A1 protein (PMID 17599374)
- Rolipram inhibits the reaction [the compound inhibits the reaction [FSHB protein results in increased expression of CYP19A1 mRNA]] (PMID 28859905)
- SGK1 protein affects the reaction [the compound results in increased expression of CYP19A1 mRNA] (PMID 18461179)
- [vinclozolin co-treated with the compound] results in decreased activity of CYP19A1 protein (PMID 17599374)
- [CYP1A1 protein co-treated with CYP2B6 protein co-treated with CYP2C19 protein] results in decreased susceptibility to the compound (PMID 16608219)
- [CYP1A1 protein co-treated with CYP2B6 protein co-treated with CYP2C19 protein] results in decreased susceptibility to [norflurazone co-treated with metolachlor co-treated with the compound] (PMID 16608219)
- CYP1A1 protein results in increased metabolism of the compound (PMID 16248553)
- [the compound co-treated with Chlorpyrifos co-treated with Endosulfan] results in increased expression of CYP2B6 mRNA (PMID 22515965)
- [the compound co-treated with Chlorpyrifos co-treated with Endosulfan] results in increased expression of CYP3A4 protein (PMID 22515965)
- [Endosulfan co-treated with the compound] results in increased expression of CYP3A4 mRNA (PMID 24343343)
- [Endosulfan co-treated with Chlorpyrifos co-treated with the compound] results in increased expression of CYP3A4 mRNA (PMID 24343343)
- [the compound co-treated with Arsenates] results in increased expression of CYP8B1 mRNA (PMID 18585445)
- the compound promotes the reaction [Arsenic Trioxide results in increased expression of DDIT3 mRNA] (PMID 11678611)
- [the compound co-treated with Arsenates] results in increased expression of DFFA mRNA (PMID 18585445)
- [the compound co-treated with Arsenates] results in increased expression of DNAJC1 mRNA (PMID 18585445)
- [the compound co-treated with Arsenates] results in increased expression of DSG1A mRNA (PMID 18585445)
- [the compound co-treated with Arsenates] results in increased expression of DVL3 mRNA (PMID 18585445)
- [3,4,5,3',4'-pentachlorobiphenyl co-treated with 2,4,5,2',4',5'-hexachlorobiphenyl co-treated with the compound co-treated with Niclosamide co-treated with nonachlor co-treated with bisphenol S] inhibits the reaction [EGF protein binds to EGFR protein] (PMID 38185387)
- [3,4,5,3',4'-pentachlorobiphenyl co-treated with 2,4,5,2',4',5'-hexachlorobiphenyl co-treated with the compound co-treated with Niclosamide co-treated with nonachlor co-treated with bisphenol S] inhibits the reaction [EGF protein results in increased phosphorylation of EGFR protein] (PMID 38185387)
- the compound inhibits the reaction [EGF protein results in increased phosphorylation of EGFR protein] (PMID 29329451)
- [the compound co-treated with Arsenates] results in increased expression of EPHA1 mRNA (PMID 18585445)
- [the compound co-treated with Arsenates] results in increased expression of EPHA7 mRNA (PMID 18585445)
- [the compound co-treated with Arsenates] results in increased expression of EPHB2 mRNA (PMID 18585445)
- the compound inhibits the reaction [Chorionic Gonadotropin results in increased expression of EREG mRNA] (PMID 26923738)
- the compound inhibits the reaction [Estradiol binds to and results in increased activity of ESR1 protein] (PMID 8858116)
- the compound inhibits the reaction [Estradiol binds to ESR1 protein] (PMID 14579009)
- ESR1 protein promotes the reaction [the compound results in increased expression of FOS protein] (PMID 25616260)
- [Arsenates co-treated with the compound] results in increased expression of ESR2 mRNA (PMID 18585445)
- [the compound co-treated with Arsenates] results in increased expression of FGF10 mRNA (PMID 18585445)
- the compound inhibits the reaction [Tetradecanoylphorbol Acetate results in increased expression of FN1 mRNA] (PMID 24211529)
- 2-(2-amino-3-methoxyphenyl)-4H-1-benzopyran-4-one inhibits the reaction [the compound results in increased expression of FOS protein] (PMID 25616260)
- the compound promotes the reaction [Arsenic Trioxide results in increased expression of FOS mRNA] (PMID 11678611)
- Fulvestrant inhibits the reaction [the compound results in increased expression of FOS protein] (PMID 25616260)
- GPER1 protein promotes the reaction [the compound results in increased expression of FOS protein] (PMID 25616260)
- RTKI cpd inhibits the reaction [the compound results in increased expression of FOS protein] (PMID 25616260)
- [the compound co-treated with Arsenates] results in increased expression of FOXC1 mRNA (PMID 18585445)
- [the compound co-treated with Arsenates] results in increased expression of FRZB mRNA (PMID 18585445)
- 1-Methyl-3-isobutylxanthine inhibits the reaction [the compound inhibits the reaction [FSHB protein results in increased expression of STAR mRNA]] (PMID 28859905)
- the compound inhibits the reaction [FSHB protein results in increased expression of LHCGR mRNA] (PMID 28859905)
- the compound inhibits the reaction [FSHB protein results in increased expression of STAR mRNA] (PMID 28859905)
- Rolipram inhibits the reaction [the compound inhibits the reaction [FSHB protein results in increased expression of STAR mRNA]] (PMID 28859905)
- [the compound co-treated with Arsenates] results in increased expression of FST mRNA (PMID 18585445)
- [the compound co-treated with Arsenates] results in increased expression of FZD8 mRNA (PMID 18585445)
- the compound promotes the reaction [Arsenic Trioxide results in increased expression of GADD45A mRNA] (PMID 11678611)
- [the compound co-treated with Arsenates] results in increased expression of GNB5 mRNA (PMID 18585445)
- the compound binds to and results in increased activity of GPER1 protein (PMID 25616260)
- the compound inhibits the reaction [Estradiol binds to GPER1 protein] (PMID 25616260)
- GPER1 protein promotes the reaction [the compound results in increased phosphorylation of MAPK1 protein] (PMID 25616260)
- GPER1 protein promotes the reaction [the compound results in increased phosphorylation of MAPK3 protein] (PMID 25616260)
- the compound promotes the reaction [Arsenic Trioxide results in increased expression of GSTA1 mRNA] (PMID 11678611)
- GSTP1 protein affects the metabolism of [the compound co-treated with Glutathione] (PMID 15115887)
- GSTP1 protein promotes the reaction [Glutathione binds to the compound] (PMID 18607078)
- [the compound co-treated with Arsenates] results in increased expression of HINT1 mRNA (PMID 18585445)
- NR5A1 protein promotes the reaction [the compound results in increased expression of HSD11B2 mRNA] (PMID 18461179)
- SGK1 protein affects the reaction [the compound results in increased expression of HSD11B2 mRNA] (PMID 18461179)
- the compound inhibits the reaction [Arsenic Trioxide results in increased expression of HSPA4 mRNA] (PMID 11678611)
- the compound promotes the reaction [Arsenic Trioxide results in increased expression of HSPA5 mRNA] (PMID 11678611)
- [the compound co-treated with Arsenates] results in increased expression of IL1R1 mRNA (PMID 18585445)
- [the compound co-treated with Arsenates] results in increased expression of IL5RA mRNA (PMID 18585445)
- NR5A1 protein promotes the reaction [the compound results in increased expression of INHA mRNA] (PMID 18461179)
- [the compound co-treated with Arsenates] results in increased expression of IRAK1 mRNA (PMID 18585445)
- [the compound co-treated with Arsenates] results in increased expression of IRS4 mRNA (PMID 18585445)
- the compound inhibits the reaction [Tetradecanoylphorbol Acetate results in increased expression of ITGA5 mRNA] (PMID 24211529)
- [the compound co-treated with Arsenates] results in increased expression of ITGA7 mRNA (PMID 18585445)
- [the compound co-treated with Arsenates] results in increased expression of LAMA2 mRNA (PMID 18585445)
- [the compound co-treated with Arsenates] results in increased expression of LAMA4 mRNA (PMID 18585445)
- [the compound co-treated with Arsenates] results in increased expression of LAMB1 mRNA (PMID 18585445)
- [the compound co-treated with Arsenates] results in increased expression of LAMP2 mRNA (PMID 18585445)
- LDLR gene SNP affects the susceptibility to the compound (PMID 22919386)
- NR5A1 protein affects the reaction [the compound results in increased expression of LHB mRNA] (PMID 18461179)
- SGK1 protein affects the reaction [the compound results in increased expression of LHB mRNA] (PMID 18461179)
- LRP1 gene SNP affects the susceptibility to the compound (PMID 22919386)
- 2-(2-amino-3-methoxyphenyl)-4H-1-benzopyran-4-one inhibits the reaction [the compound results in increased phosphorylation of MAPK1 protein] (PMID 25616260)
- 2-(4-morpholinyl)-8-phenyl-4H-1-benzopyran-4-one inhibits the reaction [the compound results in decreased expression of and results in decreased phosphorylation of MAPK1 protein] (PMID 27431321)
- the compound results in decreased expression of and results in decreased phosphorylation of MAPK1 protein (PMID 27431321)
- Fulvestrant inhibits the reaction [the compound results in increased phosphorylation of MAPK1 protein] (PMID 25616260)
- RTKI cpd inhibits the reaction [the compound results in increased phosphorylation of MAPK1 protein] (PMID 25616260)
- U 0126 inhibits the reaction [the compound results in decreased expression of and results in decreased phosphorylation of MAPK1 protein] (PMID 27431321)
- 2-(2-amino-3-methoxyphenyl)-4H-1-benzopyran-4-one inhibits the reaction [the compound results in increased phosphorylation of MAPK3 protein] (PMID 25616260)
- 2-(4-morpholinyl)-8-phenyl-4H-1-benzopyran-4-one inhibits the reaction [the compound results in decreased expression of and results in decreased phosphorylation of MAPK3 protein] (PMID 27431321)
- the compound results in decreased expression of and results in decreased phosphorylation of MAPK3 protein (PMID 27431321)
- Fulvestrant inhibits the reaction [the compound results in increased phosphorylation of MAPK3 protein] (PMID 25616260)
- RTKI cpd inhibits the reaction [the compound results in increased phosphorylation of MAPK3 protein] (PMID 25616260)
- U 0126 inhibits the reaction [the compound results in decreased expression of and results in decreased phosphorylation of MAPK3 protein] (PMID 27431321)
- [the compound co-treated with Arsenates] results in increased expression of MAPKAPK2 mRNA (PMID 18585445)
- [the compound co-treated with Arsenates] results in increased expression of MATN1 mRNA (PMID 18585445)
- [the compound co-treated with Arsenates] results in increased expression of MKI67 mRNA (PMID 18585445)
- [the compound co-treated with Arsenates] results in increased expression of MMP15 mRNA (PMID 18585445)
- the compound promotes the reaction [Arsenic Trioxide results in increased expression of MT2A mRNA] (PMID 11678611)
- [the compound co-treated with Arsenates] results in increased expression of NCAM1 mRNA (PMID 18585445)
- [the compound co-treated with Arsenates] results in increased expression of NEK3 mRNA (PMID 18585445)
- [the compound co-treated with Arsenates] results in increased expression of NID2 mRNA (PMID 18585445)
- 2-(4-morpholinyl)-8-phenyl-4H-1-benzopyran-4-one inhibits the reaction [the compound results in decreased expression of NOS2 protein] (PMID 27431321)
- U 0126 inhibits the reaction [the compound results in decreased expression of NOS2 protein] (PMID 27431321)
- 2-(4-morpholinyl)-8-phenyl-4H-1-benzopyran-4-one inhibits the reaction [the compound results in decreased expression of NOS3 protein] (PMID 27431321)
- U 0126 inhibits the reaction [the compound results in decreased expression of NOS3 protein] (PMID 27431321)
- the compound inhibits the reaction [Hydrocortisone results in increased activity of NR3C1 protein] (PMID 26647222)
- the compound metabolite inhibits the reaction [Aldosterone affects the localization of NR3C2 protein] (PMID 29149346)
- the compound metabolite inhibits the reaction [Aldosterone results in increased activity of NR3C2 protein] (PMID 29149346)
- the compound binds to and results in increased activity of NR5A1 protein (PMID 17331471)
- NR5A1 protein promotes the reaction [the compound results in increased expression of STAR mRNA] (PMID 18461179)
- [Herbicides results in increased abundance of the compound] which affects the methylation of PAX6 gene (PMID 34516295)
- [the compound co-treated with Arsenates] results in increased expression of PDCD1 mRNA (PMID 18585445)
- [the compound co-treated with Arsenates] results in increased expression of PDCD2 mRNA (PMID 18585445)
- the compound inhibits the reaction [Chorionic Gonadotropin results in increased expression of PGR mRNA] (PMID 26923738)
- [the compound co-treated with Arsenates] results in increased expression of PHEX mRNA (PMID 18585445)
- [the compound co-treated with Arsenates] results in increased expression of PPARG mRNA (PMID 18585445)
- the compound inhibits the reaction [Tetradecanoylphorbol Acetate results in increased phosphorylation of PTK2 protein] (PMID 24211529)
- [the compound co-treated with Arsenates] results in increased expression of PTPN5 mRNA (PMID 18585445)
- [the compound co-treated with Arsenates] results in increased expression of PTPRA mRNA (PMID 18585445)
- [the compound co-treated with Arsenates] results in increased expression of RBL1 mRNA (PMID 18585445)
- [the compound co-treated with Arsenates] results in increased expression of RBL2 mRNA (PMID 18585445)
- [the compound co-treated with Arsenates] results in increased expression of RELB mRNA (PMID 18585445)
- the compound inhibits the reaction [RLN1 protein binds to RXFP1 protein] (PMID 27431321)
- [the compound co-treated with Arsenates] results in increased expression of ROBO1 mRNA (PMID 18585445)
- the compound inhibits the reaction [Tetradecanoylphorbol Acetate results in increased expression of S100A4 mRNA] (PMID 24211529)
- [the compound co-treated with Arsenates] results in increased expression of SELPLG mRNA (PMID 18585445)
- [the compound co-treated with Arsenates] results in increased expression of SEMA5A mRNA (PMID 18585445)
- [the compound co-treated with Arsenates] results in increased expression of SEPTIN7 mRNA (PMID 18585445)
- [the compound co-treated with Arsenates] results in increased expression of SERPINE1 mRNA (PMID 18585445)
- [the compound co-treated with Arsenates] results in increased expression of SERPINF2 mRNA (PMID 18585445)
- [the compound co-treated with Arsenates] results in increased expression of SFRP2 mRNA (PMID 18585445)
- [the compound co-treated with Arsenates] results in increased expression of SH2B3 mRNA (PMID 18585445)
- [the compound co-treated with Arsenates] results in increased expression of SMAD2 mRNA (PMID 18585445)
- [the compound co-treated with Arsenates] results in increased expression of SPTAN1 mRNA (PMID 18585445)
- the compound results in increased expression of and results in increased phosphorylation of STAT3 protein (PMID 34435054)
- [the compound co-treated with Arsenates] results in increased expression of TIAM1 mRNA (PMID 18585445)
- [the compound co-treated with Arsenates] results in increased expression of TLE3 mRNA (PMID 18585445)
- [the compound co-treated with Arsenates] results in increased expression of TMSB4X mRNA (PMID 18585445)
- [the compound co-treated with Arsenates] results in increased expression of TNFAIP6 mRNA (PMID 18585445)
- kolaviron inhibits the reaction [the compound results in decreased expression of TP53 mRNA] (PMID 21333729)
- kolaviron inhibits the reaction [the compound results in decreased expression of TP53 protein] (PMID 21333729)
- [Pesticides results in increased abundance of the compound] which results in increased secretion of TSHB protein (PMID 31362416)
- [Endosulfan co-treated with the compound] results in increased expression of UGT1A1 mRNA (PMID 24343343)
- [Endosulfan co-treated with Chlorpyrifos co-treated with the compound] results in increased expression of UGT1A1 mRNA (PMID 24343343)
- [the compound co-treated with Arsenates] results in increased expression of UGT2B5 mRNA (PMID 18585445)
- [the compound co-treated with Arsenates] results in increased expression of UMOD mRNA (PMID 18585445)
- [the compound co-treated with Arsenates] results in increased expression of VCL mRNA (PMID 18585445)
- [the compound co-treated with Arsenates] results in increased expression of WNT2B mRNA (PMID 18585445)
- [the compound co-treated with Arsenates] results in increased expression of XIAP mRNA (PMID 18585445)

Effects on cell and tissue processes:
- the compound promotes the reaction [FSHB protein results in increased 3',5'-cyclic-AMP phosphodiesterase activity], in Cumulus Cells, Cells, Cultured (PMID 28859905)
- the compound affects the reaction [Testosterone results in increased androgen receptor signaling pathway] (PMID 19368227)
- the compound inhibits the reaction [[Colforsin affects cAMP metabolic process] which results in increased abundance of Cyclic AMP], in Cumulus Cells, Cells, Cultured (PMID 28859905)
- the compound inhibits the reaction [[FSHB protein affects cAMP metabolic process] which results in increased abundance of Cyclic AMP], in Cumulus Cells, Cells, Cultured (PMID 28859905)
- [3,4,5,3',4'-pentachlorobiphenyl co-treated with 2,4,5,2',4',5'-hexachlorobiphenyl co-treated with the compound co-treated with Niclosamide co-treated with nonachlor co-treated with bisphenol S] inhibits the reaction [EGF protein results in increased cell chemotaxis], in Embryo, Mammalian, Trophoblasts, Cell Line, Transformed (PMID 38185387)
- [3,4,5,3',4'-pentachlorobiphenyl co-treated with 2,4,5,2',4',5'-hexachlorobiphenyl co-treated with the compound co-treated with Niclosamide co-treated with nonachlor co-treated with bisphenol S] results in decreased cell chemotaxis, in Embryo, Mammalian, Trophoblasts, Cell Line, Transformed (PMID 38185387)
- [3,4,5,3',4'-pentachlorobiphenyl co-treated with 2,4,5,2',4',5'-hexachlorobiphenyl co-treated with the compound co-treated with Niclosamide co-treated with nonachlor co-treated with bisphenol S] affects cell population proliferation, in Embryo, Mammalian, Trophoblasts, Cell Line, Transformed (PMID 38185387)
- the compound affects cell population proliferation, in HEK293 Cells (PMID 17599374)
- EGF protein affects the reaction [[3,4,5,3',4'-pentachlorobiphenyl co-treated with 2,4,5,2',4',5'-hexachlorobiphenyl co-treated with the compound co-treated with Niclosamide co-treated with nonachlor co-treated with bisphenol S] affects cell population proliferation], in Embryo, Mammalian, Trophoblasts, Cell Line, Transformed (PMID 38185387)
- 2-(4-morpholinyl)-8-phenyl-4H-1-benzopyran-4-one inhibits the reaction [the compound affects cellular nitric oxide homeostasis], in Ovarian Follicle, Cell Line (PMID 27431321)
- the compound affects cellular nitric oxide homeostasis, in Ovarian Follicle, Cell Line (PMID 27431321)
- U 0126 inhibits the reaction [the compound affects cellular nitric oxide homeostasis], in Ovarian Follicle, Cell Line (PMID 27431321)
- the compound affects DNA methylation on cytosine within a CG sequence, in Blood Cells (PMID 34516295)
- the compound results in decreased ectodermal cell fate commitment, in Embryoid Bodies (PMID 34146662)
- the compound inhibits the reaction [[FSHB protein affects estrogen metabolic process] which results in increased abundance of Estradiol], in Cumulus Cells, Cells, Cultured (PMID 28859905)
- the compound results in decreased head development, in Head (PMID 21367690)
- the compound results in increased lipid droplet formation, in Liver, Cell Line (PMID 37046073)
- the compound metabolite inhibits the reaction [Aldosterone results in increased mineralocorticoid receptor signaling pathway], in Muscle, Smooth, Vascular, Cells, Cultured (PMID 29149346)
- the compound results in increased negative regulation of astrocyte differentiation, in Astrocytes (PMID 34146662)
- the compound metabolite inhibits the reaction [Aldosterone results in increased negative regulation of cell population proliferation], in Liver, Cell Line, Tumor (PMID 29149346)
- the compound results in increased negative regulation of cell population proliferation, in Embryonic Stem Cells (PMID 34146662)
- the compound results in increased negative regulation of cell population proliferation, in Neural Stem Cells (PMID 34146662)
- the compound results in increased negative regulation of dopaminergic neuron differentiation, in Dopaminergic Neurons (PMID 34146662)
- the compound results in increased negative regulation of mitotic cell cycle, in Lung, Cell Line, Tumor (PMID 29893964)
- the compound results in increased negative regulation of mitotic cell cycle, in Neural Stem Cells (PMID 34146662)
- the compound affects the reaction [CGB3 protein results in increased ovulation from ovarian follicle], in Ovarian Follicle (PMID 19368227)
- the compound results in increased positive regulation of apoptotic process, in Lung, Cell Line, Tumor (PMID 29893964)
- the compound results in increased positive regulation of cell cycle, in Ovary, Cell Line, Tumor (PMID 34435054)
- the compound results in increased positive regulation of cell death, in Hep G2 Cells (PMID 27114639)
- the compound results in increased positive regulation of cell death, in Blood, Leukocytes, Mononuclear (PMID 29893964)
- the compound results in increased positive regulation of cell migration, in Breast, Fibroblasts, Cells, Cultured (PMID 25616260)
- the compound results in increased positive regulation of cell migration, in Ovary, Cell Line, Tumor (PMID 34435054)
- ESR1 protein promotes the reaction [the compound results in increased positive regulation of cell migration], in Breast, Fibroblasts, Cells, Cultured (PMID 25616260)
- GPER1 protein promotes the reaction [the compound results in increased positive regulation of cell migration], in Breast, Fibroblasts, Cells, Cultured (PMID 25616260)
- 2-(2-amino-3-methoxyphenyl)-4H-1-benzopyran-4-one inhibits the reaction [the compound results in increased positive regulation of cell population proliferation], in Ovary, Cell Line, Tumor (PMID 25616260)
- the compound results in increased positive regulation of cell population proliferation, in Ovary, Cell Line, Tumor (PMID 25616260, 34435054)
- ESR1 protein promotes the reaction [the compound results in increased positive regulation of cell population proliferation], in Ovary, Cell Line, Tumor (PMID 25616260)
- GPER1 protein promotes the reaction [the compound results in increased positive regulation of cell population proliferation], in Ovary, Cell Line, Tumor (PMID 25616260)
- RTKI cpd inhibits the reaction [the compound results in increased positive regulation of cell population proliferation], in Ovary, Cell Line, Tumor (PMID 25616260)
- 2-(2-amino-3-methoxyphenyl)-4H-1-benzopyran-4-one inhibits the reaction [the compound results in increased positive regulation of ERK1 and ERK2 cascade], in Ovary, Cell Line, Tumor (PMID 25616260)
- the compound inhibits the reaction [EGF protein results in increased positive regulation of ERK1 and ERK2 cascade], in Cell Line, Tumor (PMID 29329451)
- the compound results in increased positive regulation of ERK1 and ERK2 cascade, in Ovary, Cell Line, Tumor (PMID 25616260)
- the compound results in increased positive regulation of ERK1 and ERK2 cascade, in Breast, Fibroblasts, Cells, Cultured (PMID 25616260)
- Fulvestrant inhibits the reaction [the compound results in increased positive regulation of ERK1 and ERK2 cascade], in Ovary, Cell Line, Tumor (PMID 25616260)
- GPER1 protein promotes the reaction [the compound results in increased positive regulation of ERK1 and ERK2 cascade], in Breast, Fibroblasts, Cells, Cultured (PMID 25616260)
- RTKI cpd inhibits the reaction [the compound results in increased positive regulation of ERK1 and ERK2 cascade], in Ovary, Cell Line, Tumor (PMID 25616260)
- the compound results in increased positive regulation of glutamatergic neuron differentiation, in Neurons (PMID 34146662)
- the compound inhibits the reaction [Estradiol results in increased positive regulation of intracellular estrogen receptor signaling pathway] (PMID 19368227)
- [the compound results in increased positive regulation of microglial cell activation] promotes the reaction [the compound results in increased positive regulation of neuron death], in Neural Stem Cells, Cell Line, Tumor (PMID 26256823)
- the compound results in increased positive regulation of neuron death, in Neural Stem Cells, Cell Line, Tumor (PMID 26256823)
- [Glyphosate co-treated with 2,4-Dichlorophenoxyacetic Acid co-treated with mancozeb co-treated with the compound co-treated with aminomethylphosphonic acid (AMPA) co-treated with 2,4-Dichlorophenoxyacetic Acid metabolite co-treated with Ethylenethiourea co-treated with desethylatrazine] results in increased positive regulation of nitric oxide biosynthetic process, in THP-1 Cells (PMID 37236337)
- the compound inhibits the reaction [Chorionic Gonadotropin results in increased positive regulation of ovulation], in Ovary (PMID 26923738)
- the compound results in increased positive regulation of reactive oxygen species biosynthetic process, in Neural Stem Cells, Cell Line, Tumor (PMID 26256823)
- the compound results in increased positive regulation of reactive oxygen species biosynthetic process, in Lung, Cell Line, Tumor (PMID 29893964)
- [the compound results in increased positive regulation of reactive oxygen species biosynthetic process] which results in increased abundance of Reactive Oxygen Species, in Lung, Cell Line, Tumor (PMID 29893964)
- [[Pesticides results in increased abundance of the compound] which results in increased positive regulation of thyroid hormone generation] which results in increased abundance of Triiodothyronine, in Serum (PMID 31362416)
- [[Pesticides results in increased abundance of the compound] which results in increased positive regulation of thyroid hormone generation] which results in increased secretion of TSHB protein, in Serum (PMID 31362416)
- the compound inhibits the reaction [[FSHB protein affects progesterone metabolic process] which results in increased abundance of Progesterone], in Cumulus Cells, Cells, Cultured (PMID 28859905)
- the compound results in increased reactive oxygen species biosynthetic process, in Ovary, Cell Line, Tumor (PMID 34435054)
- the compound results in increased regulation of ATP metabolic process, in Hep G2 Cells (PMID 27114639)
- [the compound results in increased regulation of ATP metabolic process] which results in decreased abundance of Adenosine Triphosphate, in Hep G2 Cells (PMID 27114639)
- the compound affects regulation of mitotic cell cycle, in Ovary, Cell Line, Tumor (PMID 25616260)
- ESR1 protein promotes the reaction [the compound affects regulation of mitotic cell cycle], in Ovary, Cell Line, Tumor (PMID 25616260)
- GPER1 protein promotes the reaction [the compound results in increased regulation of mitotic cell cycle], in Ovary, Cell Line, Tumor (PMID 25616260)
- the compound inhibits the reaction [Tetradecanoylphorbol Acetate results in increased wound healing, spreading of cells], in Hep G2 Cells (PMID 24211529)
- [Aroclors results in increased xenobiotic metabolic process] which results in increased susceptibility to the compound, in Bone and Bones, Cell Line, Tumor (PMID 29162470)
- [[Aroclors results in increased xenobiotic metabolic process] which results in increased susceptibility to the compound] which results in increased activity of ESR1 protein, in Bone and Bones, Cell Line, Tumor (PMID 29162470)

Compound: Atrazine (MeSH D001280)
